Transcription factor: LMX1A (LIM homeobox transcription factor 1 alpha)
Species: Homo sapiens
Database: CollecTRI
Content: signed transcription factor to target gene interactions collected from curated and text-mined resources

Activated targets (9):
- SLC6A3 (solute carrier family 6 member 3): ExTRI (sign from the factor's usual mode); PMID 22564125
- HES1 (hes family bHLH transcription factor 1): ExTRI (sign from the factor's usual mode); PMID 21880902
- PITX3 (paired like homeodomain 3): GOA; PMID 19951692
- MSX1 (msh homeobox 1): GEREDB, GOA; PMID 16439212, 19951692
- NR4A2 (nuclear receptor subfamily 4 group A member 2): GOA; PMID 19951692
- LMX1A (LIM homeobox transcription factor 1 alpha): ExTRI, GOA; PMID 19951692, 24018208
- CDKN1B (cyclin dependent kinase inhibitor 1B): ExTRI (sign from the factor's usual mode); PMID 21880902
- CUX2 (cut like homeobox 2): SIGNOR; PMID 30770393
- WNT1 (Wnt family member 1): GOA; PMID 19951692
